Runx1t1: innate immunity interactions
Curated in InnateDB. Organism: Mus musculus.

Runx1t1 interacts with Lat2 (physical association; Lat2 dna). chromatin immunoprecipitation assay, microglial cell, brain, PMID 24586690